A compound

Properties
* Formula: C5H10O7PR

Reactions
* this compound + H2O <=> 1-Alkyl-2-acetyl-sn-glycerol + Orthophosphate (R03454, EC 3.1.3.59)
* Acetyl-CoA + 1-Alkyl-sn-glycero-3-phosphate <=> CoA + this compound (R03455, EC 2.3.1.105)

Pathways
* Ether lipid metabolism (map00565)
* Metabolic pathways (map01100)

Classification
* Lipids > GP  Glycerophospholipids > GP10 Glycerophosphates > GP1002 1-alkyl,2-acylglycerophosphates

This compound is 2-Acetyl-1-alkyl-sn-glycero-3-phosphate.
KEGG compound C01264
Also called: 1-Alkyl-2-acetyl-sn-glycero-3-phosphate; 1-Alkyl-2-acetyl-sn-glycerol 3-phosphate

Comment
* Generic compound in reaction hierarchy

Cross-references
* PubChem: 4483
* ChEBI: 17555
